Enzyme: PHKA1
Species: Oryctolagus cuniculus
Database: iPTMnet
Note: the organism is that of the substrates

Substrates (phosphorylation sites) (1):
- PHKA1 (phosphorylase kinase regulatory subunit alpha 1): S1007 (UniProt); S972 (UniProt); S985 (UniProt); PMID 2108025
